# G3X995
Organism: Mus musculus

Receptors in cell-cell communication lists:
1. A2APM2: listed by OmniPath ligrecextra
2. Itgb1 (Integrin beta-1): listed by OmniPath ligrecextra; PMID 32196115
3. Mag (Myelin-associated glycoprotein): listed by OmniPath ligrecextra; PMID 2446864
4. Sdc1 (Syndecan-1): listed by OmniPath ligrecextra
5. Sdc4 (Syndecan-4): listed by OmniPath ligrecextra